Polypeptide chain elongation in Listeria monocytogenes serotype 4a (strain HCC23)

Class: Protein biosynthesis

Member: Elongation factor P, gene efp (LMHCC_1216), UniProt B8DFX3
  Location: Cytoplasm
  Function: Involved in peptide bond synthesis. Stimulates efficient translation and peptide-bond synthesis on native or reconstituted 70S ribosomes in vitro. Probably functions indirectly by altering the affinity of the ribosome for aminoacyl-tRNA, thus increasing their reactivity as acceptors for peptidyl transferase.
  Evidence for the pathway: by sequence model
